Gallium
Rattus norvegicus, Comparative Toxicogenomics Database, MeSH D005708

Interactions in context:
- TFRC protein affects the uptake of [Gallium binds to TF protein] (PMID 9630424)
- TFRC protein affects the uptake of Gallium (PMID 9630424)
